Satellite metabolic pathway of potato–Phytophthora interaction showing the RR metabolites and their catalysing enzymes involved in their biosynthesis detected in resistant potato inoculated with P
Transcription factor StWRKY1 regulates phenylpropanoid metabolites conferring late blight resistance in potato. Kalenahalli N. Yogendra, et al. J Exp Bot. 2015 Dec;66(22):7377-7389. PMC4765800, F2

Satellite metabolic pathway of potato–Phytophthora interaction showing the RR metabolites and their catalysing enzymes involved in their biosynthesis detected in resistant potato inoculated with P. infestans or mock-solution. Metabolites and genes detected in this study are marked in red. Detailed interactions are presented in Fig. 7. (This figure is available in colour at JXB online.)
